Complex: Epithelial utrophin-associated protein complex
Species: Mus musculus
Database: CORUM
Description: The complex is restricted to the basolateral cell surface of epithelial cells. The authors suggest that this complex in the MDCK cell line may be involved in the generation or maintenance of cell polarity and the formation of signaling complexes in epithelia.
Functions: plasma membrane
Cell line: MDCK cells, epithelium
Purification: coimmunoprecipitation
Reference: PMID 10209032

Subunits (3):
- Dtnb (dystrobrevin, beta): Dystrobrevin beta
- Utrn (utrophin): Cytoskeletal protein
- Sntb2 (syntrophin, basic 2): Beta-2-syntrophin
